Organism: Homo sapiens
Source: PhosphoSitePlus regulatory sites

Modified sites with a known effect (3):
- T74 phosphorylation: SPCIIIEtPHKEIGT | function: protein degradation; ubiquitination | PMID 19084516
- T392 phosphorylation: VCNGGIMtPPKSTEK | function: protein degradation; ubiquitination | PMID 19084516; 9840943
- S396 phosphorylation: GIMTPPKsTEKPPGK | function: protein degradation; ubiquitination | PMID 19084516

Protein: CCNE2 (cyclin E2)
Protein type: Activator; Cell cycle regulation
UniProt: O96020
